RHEA:77455: formylthiophene + hydrogen cyanide = (2R)-2-hydroxy-2-(thiophen-2-yl)acetonitrile

Left side:
- formylthiophene: CHEBI:87301; formula C5H4OS, charge 0; SMILES O=Cc1cccs1
- hydrogen cyanide: CHEBI:18407; formula CHN, charge 0; SMILES C#N
Right side:
- (2R)-2-hydroxy-2-(thiophen-2-yl)acetonitrile: CHEBI:197332; formula C6H5NOS, charge 0; SMILES N#C[C@@H](O)c1cccs1
Reaction SMILES (left to right): [H]C(=O)C1=CC=CS1.C#N>>N#C[C@@H](O)C1=CC=CS1
Status: approved, chemically balanced.
Gene Ontology function: GO:0052892 aromatic (S)-hydroxynitrile lyase activity
Comment: Published in: Förster S., Roos J., Effenberger F., Wajant H. and Sprauer A. The first recombinant hydroxynitrile lyase and its application in the synthesis of (S)-cyanohydrins. Angew. Chem. Int. Ed. Engl. 35:437-439 (1996) DOI=10.1002/anie.199604371 Schmidt, M., Herve, S., Klempier, N. and Griengl, H. Preparation of optically active cyanohydrins using the (S)-hydroxynitrile lyase from Hevea brasiliensis. Tetrahedron 52 (1996) 7833–7840 DOI=10.1016/0040-4020(96)00354-7
Specific form of: an aromatic (S)-hydroxynitrile = an aromatic aldehyde + hydrogen cyanide (RHEA:54660)

Enzymes curated in Swiss-Prot (2 proteins, 2 organisms):
- Hevea brasiliensis (Para rubber tree) (Siphonia brasiliensis): HNL, (S)-hydroxynitrile lyase (P52704; experimental)
- Manihot esculenta (Cassava) (Jatropha manihot): HNL, (S)-hydroxynitrile lyase (P52705; experimental)
